Role for the UBE2O-AMPKA2 axis in cancer and its implications for cancer therapy
A new duet in cancer biology: AMPK the typical and UBE2O the atypical. Isabelle K. Vila, et al. Mol Cell Oncol. 2017;4(3):e1304846. PMC5462509, F1

Role for the UBE2O-AMPKα2 axis in cancer and its implications for cancer therapy. Amplification or overexpression of ubiquitin-conjugating enzyme E2O (UBE2O) in cancer results in the degradation of AMP-activated protein kinase-α 2 (AMPKα2), the consequent upregulation of the mammalian target of rapamycin complex 1 (mTORC1)–hypoxia-inducible factor 1-α (HIF1α) pathway, and rewires metabolism to undergo glycolysis which is cancer promoting. Thus, its genetic deletion or pharmacological blockade impairs tumorigenesis through the restoration of AMPKα2. Ub, ubiquitin; K470, lysine-470 (K470); β, AMP-activated protein kinase-beta; γ, AMP-activated protein kinase-gamma.

Candidate Homo sapiens genes, from OCR of the figure and alias matching: PRKAG3, PRKAA1, PRKAG2, PRKAG1, PRKAA2, PRKAB1, GPR162, MTOR, PRKAB2
